LPS lipid A biosynthesis in Pseudomonas putida (strain ATCC 47054 / DSM 6125 / CFBP 8728 / NCIMB 11950 / KT2440)

Class: Bacterial outer membrane biogenesis

Member: Bifunctional protein GlmU, gene glmU (PP_5411), UniProt Q88BX6, EC 2.7.7.23, 2.3.1.157
  alpha-D-glucosamine 1-phosphate + acetyl-CoA = N-acetyl-alpha-D-glucosamine 1-phosphate + CoA + H(+) [RHEA:13725]
  N-acetyl-alpha-D-glucosamine 1-phosphate + UTP + H(+) = UDP-N-acetyl-alpha-D-glucosamine + diphosphate [RHEA:13509]
  Cofactors: Mg(2+)
  Location: Cytoplasm
  Function: Catalyzes the last two sequential reactions in the de novo biosynthetic pathway for UDP-N-acetylglucosamine (UDP-GlcNAc). The C-terminal domain catalyzes the transfer of acetyl group from acetyl coenzyme A to glucosamine-1-phosphate (GlcN-1-P) to produce N-acetylglucosamine-1-phosphate (GlcNAc-1-P), which is converted into UDP-GlcNAc by the transfer of uridine 5-monophosphate (from uridine 5-triphosphate), a reaction catalyzed by the N-terminal domain.
  Evidence for the pathway: by sequence model
Member: Lipid-A-disaccharide synthase, gene lpxB (PP_1604), UniProt Q88MG7, EC 2.4.1.182
  a lipid X + a UDP-2-N,3-O-bis[(3R)-3-hydroxyacyl]-alpha-D-glucosamine = a lipid A disaccharide + UDP + H(+) [RHEA:67828]
  Function: Condensation of UDP-2,3-diacylglucosamine and 2,3-diacylglucosamine-1-phosphate to form lipid A disaccharide, a precursor of lipid A, a phosphorylated glycolipid that anchors the lipopolysaccharide to the outer membrane of the cell.
  Evidence for the pathway: by sequence model
Member: UDP-3-O-acylglucosamine N-acyltransferase, gene lpxD (PP_1601), UniProt Q88MH0, EC 2.3.1.191
  a UDP-3-O-[(3R)-3-hydroxyacyl]-alpha-D-glucosamine + a (3R)-hydroxyacyl-[ACP] = a UDP-2-N,3-O-bis[(3R)-3-hydroxyacyl]-alpha-D-glucosamine + holo-[ACP] + H(+) [RHEA:53836]
  Evidence for the pathway: by sequence model
